Malonyl-CoA biosynthesis in Roseiflexus castenholzii (strain DSM 13941 / HLO8)

Class: Lipid metabolism

Sub-pathway: malonyl-CoA from acetyl-CoA
Step 1 of 1: Acetyl-coenzyme A carboxylase carboxyl transferase subunit beta 1, gene accD1 (Rcas_1152), UniProt A7NIE9, EC 2.1.3.15
  N(6)-carboxybiotinyl-L-lysyl-[protein] + acetyl-CoA = N(6)-biotinyl-L-lysyl-[protein] + malonyl-CoA [RHEA:54728]
  Cofactors: Zn(2+)
  Location: Cytoplasm
  Function: Component of the acetyl coenzyme A carboxylase (ACC) complex. Biotin carboxylase (BC) catalyzes the carboxylation of biotin on its carrier protein (BCCP) and then the CO(2) group is transferred by the transcarboxylase to acetyl-CoA to form malonyl-CoA.
  Evidence for the pathway: by sequence model
Step 1 of 1: Acetyl-coenzyme A carboxylase carboxyl transferase subunit beta 2, gene accD2 (Rcas_2927), UniProt A7NN57, EC 2.1.3.15
  N(6)-carboxybiotinyl-L-lysyl-[protein] + acetyl-CoA = N(6)-biotinyl-L-lysyl-[protein] + malonyl-CoA [RHEA:54728]
  Cofactors: Zn(2+)
  Location: Cytoplasm
  Evidence for the pathway: by sequence model
